SLC30A4
Organism: Homo sapiens

Complexes listed under this subunit:
- ZNT2-ZNT4 proton-coupled zinc antiporter complex: SLC30A4, SLC30A2 [ComplexPortal; PMID 25808614, 33485965, 14755292, 25657003]
- ZNT4-ZNT10 proton-coupled zinc antiporter complex: SLC30A4, SLC30A10 [ComplexPortal; PMID 25808614, 33485965, 14755292, 26728129]
- ZNT4 proton-coupled zinc antiporter homodimer: SLC30A4 x2 [ComplexPortal, PDB; PMID 33485965, 37360130, 14755292, 21548772; PDB:9jj3]